HGF signaling pathway ( HGF signaling pathway )

Organism: Homo sapiens
Source: INOH (Pathway Commons 12) MI0017312; GO: hepatocyte growth factor receptor signaling pathway (GO:0048012)

Evidence (PubMed): 10871282, 11114738

Sub-pathways:
- ERK cascade ( HGF signaling pathway )

Steps in order:

1. Binding
Equation: HGF [extracellular] + Met [integral component of plasma membrane] → HGF:Met [plasma membrane]
Where:
  HGF: any of HGF
  Met: any of MET
  HGF:Met = complex of HGF, Met
Evidence (PubMed): 14596869
Leads to: step 2

2. Binding
Equation: HGF:Met + HGF:Met → HGF:Met dimer
Takes place in: plasma membrane
Where:
  HGF:Met dimer = complex of HGF:Met, HGF:Met
Evidence (PubMed): 14596869
Leads to: step 3

3. Autophosphorylation
Equation: Met → Met_p {phosphorylated at 1235, phosphorylated at 1234, phosphorylated at 1356, phosphorylated at 1349}
Takes place in: integral component of plasma membrane
Where:
  Met_p: any of MET
Evidence (PubMed): 14596869
Leads to: step 5, step 19, step 4, step 7, step 21

4. Binding
Equation: Met_p {phosphorylated at 1356, phosphorylated at 1349, phosphorylated at 1235, phosphorylated at 1234} [integral component of plasma membrane] + Grb2 [plasma membrane (extrinsic to internal side of plasma membrane)] → Met_p:Grb2 [plasma membrane]
Where:
  Grb2: family of Homo sapiens GRB2; Caenorhabditis elegans sem-5; Drosophila melanogaster drk; Mus musculus Grb2; Xenopus laevis grb2.L
  Met_p:Grb2 = complex of Met_p {phosphorylated at 1235, phosphorylated at 1234, phosphorylated at 1356, phosphorylated at 1349}, Grb2
Evidence (PubMed): 10871282, 11114738
Leads to: step 8

5. Binding
Equation: HGF:Met_p {form 3} [plasma membrane] + Shc [plasma membrane (extrinsic to internal side of plasma membrane)] → (HGF:Met_p):Shc [plasma membrane]
Where:
  HGF:Met_p {form 3} = complex of HGF, Met_p {phosphorylated at 1349, phosphorylated at 1235, phosphorylated at 1234, phosphorylated at 1356}
  Shc: any of SHC3, SHC1, SHC2
  (HGF:Met_p):Shc = complex of Shc, HGF:Met_p {form 1}
  HGF:Met_p {form 1} = complex of HGF, Met_p {phosphorylated at 1356, phosphorylated at 1349, phosphorylated at 1235, phosphorylated at 1234}
Evidence (PubMed): 11114738
Leads to: step 6

6. Phosphorylation
Equation: Shc → Shc_p {phosphorylated at 317}
Takes place in: plasma membrane (extrinsic to internal side of plasma membrane)
Catalysed by: Met_p {phosphorylated at 1356, phosphorylated at 1349, phosphorylated at 1235, phosphorylated at 1234} [integral component of plasma membrane]
Where:
  Shc_p: any of SHC3, SHC1, SHC2
Evidence (PubMed): 11114738
Leads to: step 22

7. Binding
Equation: Gab1 [plasma membrane (extrinsic to internal side of plasma membrane)] + Met_p {phosphorylated at 1356, phosphorylated at 1349, phosphorylated at 1235, phosphorylated at 1234} [integral component of plasma membrane] → Met_p:Gab1 [plasma membrane]
Where:
  Gab1: any of GAB1
  Met_p:Gab1 = complex of Met_p {phosphorylated at 1356, phosphorylated at 1349, phosphorylated at 1235, phosphorylated at 1234}, Gab1
Evidence (PubMed): 10871282, 11114738
Leads to: step 8

8. Binding
Equation: Grb2 [plasma membrane (extrinsic to internal side of plasma membrane)] + Gab1 [plasma membrane (extrinsic to internal side of plasma membrane)] → Gab1:Grb2 [plasma membrane]
Where:
  Gab1:Grb2 = complex of Gab1, Grb2
Evidence (PubMed): 10871282, 11114738
Leads to: step 18, step 9, step 16, step 17

9. Binding
Equation: Crk family [cytosol] + Gab1 [plasma membrane (extrinsic to internal side of plasma membrane)] → Gab1:Crk family [plasma membrane (extrinsic to internal side of plasma membrane)]
Where:
  Crk family = complex of Crk, Crk-L
  Crk: any of CRK
  Crk-L: any of CRKL
  Gab1:Crk family = complex of Crk family, Gab1
Evidence (PubMed): 11114738
Leads to: step 13, step 10

10. Binding
Equation: C3G (RAPGEF1) [cytosol] + Crk family [plasma membrane (extrinsic to internal side of plasma membrane)] → Crk family:C3G [plasma membrane (extrinsic to internal side of plasma membrane)]
Where:
  Crk family:C3G = complex of Crk family, C3G (RAPGEF1)
Evidence (PubMed): 11114738
Leads to: step 11

11. Binding
Equation: Rap1 + C3G (RAPGEF1) → C3G:Rap1
Takes place in: plasma membrane (extrinsic to internal side of plasma membrane)
Where:
  Rap1: any of RAP1A, RAP1B
  C3G:Rap1 = complex of Rap1, C3G (RAPGEF1)
Evidence (PubMed): 11114738
Leads to: step 12

12. Gdp-gtp exchange
Equation: Rap1:GDP → Rap1:GTP
Takes place in: plasma membrane (extrinsic to internal side of plasma membrane)
Catalysed by: C3G (RAPGEF1)
Where:
  Rap1:GDP = complex of Rap1, GDP
  Rap1:GTP = complex of GTP, Rap1
Evidence (PubMed): 11114738

13. Binding
Equation: Dock180 [cytosol] + Crk family [plasma membrane (extrinsic to internal side of plasma membrane)] → Crk family:Dock180 [plasma membrane (extrinsic to internal side of plasma membrane)]
Where:
  Dock180: any of DOCK1
  Crk family:Dock180 = complex of Dock180, Crk family
Evidence (PubMed): 11114738
Leads to: step 14

14. Binding
Equation: Dock180 [plasma membrane (extrinsic to internal side of plasma membrane)] + Rac [cytosol] → Dock180:Rac [plasma membrane (extrinsic to internal side of plasma membrane)]
Where:
  Rac: any of RAC2, RAC1, RAC3
  Dock180:Rac = complex of Dock180, Rac
Evidence (PubMed): 11114738
Leads to: step 15

15. Gdp-gtp exchange
Equation: Rac:GDP → Rac:GTP
Takes place in: plasma membrane (extrinsic to internal side of plasma membrane)
Catalysed by: Dock180
Where:
  Rac:GDP = complex of GDP, Rac
  Rac:GTP = complex of GTP, Rac
Evidence (PubMed): 11114738

16. Binding
Equation: PI3-kinase [cytosol] + Gab1 [plasma membrane (extrinsic to internal side of plasma membrane)] → Gab1:PI3-kinase [plasma membrane (extrinsic to internal side of plasma membrane)]
Where:
  PI3-kinase = complex of PI3-kinase p110 subunit, PI3-kinase p85-alpha subunit
  PI3-kinase p110 subunit: any of PIK3CD, PIK3CB, PIK3CA
  PI3-kinase p85-alpha subunit: any of PIK3R1
  Gab1:PI3-kinase = complex of Gab1 {phosphorylated}, PI3-kinase
Evidence (PubMed): 10871282, 11114738

17. Binding
Equation: Gab1 [plasma membrane (extrinsic to internal side of plasma membrane)] + SHP-2 [cytosol] → Gab1:SHP-2 [plasma membrane (extrinsic to internal side of plasma membrane)]
Where:
  SHP-2: any of PTPN11
  Gab1:SHP-2 = complex of SHP-2, Gab1
Evidence (PubMed): 10871282, 11114738

18. Binding
Equation: PLC gamma [cytosol] + Gab1 [plasma membrane (extrinsic to internal side of plasma membrane)] → Gab1:PLC gamma [plasma membrane (extrinsic to internal side of plasma membrane)]
Where:
  PLC gamma: any of PLCG1, PLCG2
  Gab1:PLC gamma = complex of PLC gamma, Gab1
Evidence (PubMed): 11114738

19. Binding
Equation: Met_p {phosphorylated at 1356, phosphorylated at 1349, phosphorylated at 1235, phosphorylated at 1234} [integral component of plasma membrane] + Src [plasma membrane (extrinsic to internal side of plasma membrane)] → Met_p:Src [plasma membrane]
Where:
  Src: any of SRC
  Met_p:Src = complex of Src, Met_p {phosphorylated at 1356, phosphorylated at 1349, phosphorylated at 1235, phosphorylated at 1234}
Evidence (PubMed): 11114738

20. Binding
Equation: Grb2 + Sos → Grb2:Sos {form 1}
Takes place in: cytosol
Where:
  Sos: family of Homo sapiens SOS1, SOS2; Caenorhabditis elegans sos-1; Drosophila melanogaster Sos
  Grb2:Sos {form 1} = complex of Sos, Grb2
Leads to: step 21

21. Binding
Equation: HGF:Met_p {form 1} [plasma membrane] + Grb2:Sos {form 1} [cytosol] → (HGF:Met_p):(Grb2:Sos) [plasma membrane]
Where:
  (HGF:Met_p):(Grb2:Sos) = complex of Grb2:Sos {form 1}, HGF:Met_p {form 3}
Leads to: step 23, step 22

22. Binding
Equation: Shc_p {phosphorylated at 317} [plasma membrane (extrinsic to internal side of plasma membrane)] + Grb2:Sos {form 1} [cytosol] → (Grb2:Sos):Shc_p [plasma membrane (extrinsic to internal side of plasma membrane)]
Where:
  (Grb2:Sos):Shc_p = complex of Grb2:Sos {form 1}, Shc_p {phosphorylated at 317}
Evidence (PubMed): 11114738
Leads to: step 23

23. Binding
Equation: Ras [plasma membrane (extrinsic to internal side of plasma membrane)] + Sos [cytosol] → Sos:Ras [plasma membrane (extrinsic to internal side of plasma membrane)]
Where:
  Ras: family of Homo sapiens KRAS, HRAS, NRAS; Caenorhabditis elegans let-60; Drosophila melanogaster Ras85D
  Sos:Ras = complex of Ras, Sos
Leads to: step 24

24. Gdp-gtp exchange
Equation: Ras:GDP {form 1} → Ras:GTP {form 1}
Takes place in: plasma membrane (extrinsic to internal side of plasma membrane)
Regulated by: Sos
Where:
  Ras:GDP {form 1} = complex of GDP, Ras
  Ras:GTP {form 1} = complex of Ras, GTP
Leads to: step 25

25. Activation
Equation: RAF1 → RAF1_act
Takes place in: cytosol
Regulated by: Ras:GTP {form 1} [plasma membrane (extrinsic to internal side of plasma membrane)]
Where:
  RAF1: any of RAF1
  RAF1_act: any of RAF1

Participating genes (sub-pathways included) (35): CRK, CRKL, DOCK1, ELK1, GAB1, GRB2, HGF, HRAS, KRAS, MAP2K1, MAP2K2, MAPK1, MAPK3, MET, NRAS, PIK3CA, PIK3CB, PIK3CD, PIK3R1, PLCG1, PLCG2, PTPN11, RAC1, RAC2, RAC3, RAF1, RAP1A, RAP1B, RAPGEF1, SHC1, SHC2, SHC3, SOS1, SOS2, SRC
Drosophila melanogaster genes: Dsor1, Ras85D, Sos, drk, rl
Mus musculus genes: Grb2
Caenorhabditis elegans genes: let-60, mek-2, mpk-1, sem-5, sos-1
Xenopus laevis genes: grb2.L